Organism: Homo sapiens
Source: DisGeNet, disease

Members (22):
BDKRB1, BDKRB2, CNR1, GRM1, GRM2, GRM3, GRM4, GRM5, KCNC4, KDR, NPY, NPY2R, P2RX4, P2RX7, SLC12A2, SLC12A5, SLC1A1, SLIT2, TEK, TRPV1, VDR, VEGFA

Category: Epilepsy, Lateral Temporal